Reaction: phosphatidylethanolamine ditetradecanoyl (MNXM162700) [side 1] + H(+) (MNXM1) [side 2] + ADP (MNXM40333) [side 2] + phosphate (MNXM9) [side 2] = phosphatidylethanolamine ditetradecanoyl (MNXM162700) [side 2] + ATP (MNXM3) [side 2] + H2O (WATER) [side 2]
Mass and charge balanced. Transport between compartments.

The same reaction in each source database:
- ModelSEED: H2O [inside] + ATP [inside] + phosphatidylethanolamine ditetradecanoyl [inside] = ADP [inside] + Phosphate [inside] + H+ [inside] + phosphatidylethanolamine ditetradecanoyl [outside]

Names: phosphatidylethanolamine transport via ABC system (n-C14:0, periplasm); PE140abcpp; phosphatidylethanolamine transport via ABC system (n-C14:0)

Source identifiers: ModelSEED rxn09074
MetaNetX MNXR135919
